UTP:N-acetyl-alpha-D-muramate-1-phosphate uridylyltransferase
KEGG reaction R11025

[Equation]
N-Acetylmuramic acid alpha-1-phosphate + UTP <=> UDP-N-acetylmuramate + Diphosphate

[Compounds]
* Diphosphate (C00013, H4P2O7)
* UTP (C00075, C9H15N2O15P3)
* UDP-N-acetylmuramate (C01050, C20H31N3O19P2)
* N-Acetylmuramic acid alpha-1-phosphate (C21027, C11H20NO11P)

[Substrate-product pairs]
* UDP-N-acetylmuramate / N-Acetylmuramic acid alpha-1-phosphate (RC00002)

[Pathways]
* Amino sugar and nucleotide sugar metabolism (map00520)
* Metabolic pathways (map01100)
* Biosynthesis of nucleotide sugars (map01250)

[Modules]
* UDP-MurNAc biosynthesis, anhMurNAc => UDP-MurNAc (M00996)

[Enzymes]
* N-acetyl-alpha-D-muramate 1-phosphate uridylyltransferase (EC 2.7.7.99)

[Orthologs]
* N-acetyl-alpha-D-muramate 1-phosphate uridylyltransferase (murU, K00992)

[Comment]
* MurNAc alpha-1-phosphate uridylyltransferase
